Regulated entity: estrone
Type: small molecule
Organism: Homo sapiens
Identifier: CHEBI:17263

Curated causal relations that act on it:
1. CYP19A1 (Aromatase) up-regulates the quantity of estrone (small molecule) by chemical modification.
  Evidence (PMID 27702664; Homo sapiens, ovary): The cytochrome P450 aromatase is involved in the last step of sex hormones biosynthesis by converting androgens into estrogens.  Human aromatase (CYP19A1) is a membrane-bound class II cytochrome P450 that converts androgens into estrogens [1], [2], [3], [4]. Specifically, the enzyme is involved sex hormones biosynthesis where it is responsible for the conversion of androstenedione, testosterone and 16alpha-hydroxytestosterone into estrone, estradiol and estriol, respectively
2. HSD17B1 (17-beta-hydroxysteroid dehydrogenase type 1) up-regulates the quantity of estrone (small molecule) by chemical modification.
  Evidence (PMID 8994190; in vitro): Human 17 beta-hydroxysteroid dehydrogenase (17-HSD) type 1 catalyzes the conversion of the low activity estrogen, estrone, into highly active estradiol, both in the gonads and in target tissues.
3. HSD17B11 (Estradiol 17-beta-dehydrogenase 11) up-regulates the quantity of estrone (small molecule) by chemical modification.
  Evidence (PMID 16166196; Homo sapiens, zona reticulata): A novel 17beta-hydroxysteroid dehydrogenase (17beta-HSD) chronologically named type 12 17beta-HSD (17beta-HSD12), that transforms estrone (E1) into estradiol (E2) was identified by sequence similarity with type 3 17beta-HSD (17beta-HSD3) that catalyzes the formation of testosterone from androstenedione in the testis.
4. HSD17B2 (17-beta-hydroxysteroid dehydrogenase type 2) up-regulates the quantity of estrone (small molecule) by chemical modification.
  Evidence (PMID 8099587; in vitro): 17 beta-HSD type 2 was capable of catalyzing the interconversion of testosterone and androstenedione as well as estradiol and estrone.
5. 17beta-estradiol (small molecule) up-regulates the quantity of estrone (small molecule) as its precursor.
  Evidence (PMID 16166196; Homo sapiens, zona reticulata): A novel 17beta-hydroxysteroid dehydrogenase (17beta-HSD) chronologically named type 12 17beta-HSD (17beta-HSD12), that transforms estrone (E1) into estradiol (E2) was identified by sequence similarity with type 3 17beta-HSD (17beta-HSD3) that catalyzes the formation of testosterone from androstenedione in the testis.
  Evidence (PMID 8994190; in vitro): Human 17 beta-hydroxysteroid dehydrogenase (17-HSD) type 1 catalyzes the conversion of the low activity estrogen, estrone, into highly active estradiol, both in the gonads and in target tissues.
  Evidence (PMID 8099587; in vitro): 17 beta-HSD type 2 was capable of catalyzing the interconversion of testosterone and androstenedione as well as estradiol and estrone.
6. androst-4-ene-3,17-dione (small molecule) up-regulates the quantity of estrone (small molecule) as its precursor.
  Evidence (PMID 27702664; Homo sapiens, ovary): The cytochrome P450 aromatase is involved in the last step of sex hormones biosynthesis by converting androgens into estrogens.  Human aromatase (CYP19A1) is a membrane-bound class II cytochrome P450 that converts androgens into estrogens [1], [2], [3], [4]. Specifically, the enzyme is involved sex hormones biosynthesis where it is responsible for the conversion of androstenedione, testosterone and 16alpha-hydroxytestosterone into estrone, estradiol and estriol, respectively